GYG2: innate immunity interactions
Curated in InnateDB. Organism: Homo sapiens.

APP interacts with GYG2 (physical association). protein array, PMID 21832049
IKBKG interacts with GYG2 (physical association). protein array, PMID 20098747